Pathway: Alkaloid biosynthesis
Organism: Penicillium rubens (strain ATCC 28089 / DSM 1075 / NRRL 1951 / Wisconsin 54-1255) (Penicillium chrysogenum)

Class: Alkaloid biosynthesis

Member: Nonribosomal peptide synthase roqA, gene roqA, UniProt B6HJU6, EC 2.3.2.-
  Function: Dipeptide synthase; part of the gene cluster that mediates the biosynthesis of the mycotoxins roquefortine C and meleagrin (PubMed:22118684, PubMed:23776469). The first stage is catalyzed by the dipeptide synthase roqA which condenses histidine and tryptophan to produce histidyltryptophanyldiketopiperazine (HTD) (PubMed:22118684, PubMed:23776469). HTD is then converted to roquefortine C through two possible pathways (PubMed:23776469). In the first pathway, prenyltransferase roqD transforms HTD to the intermediate roquefortine D, which is in turn converted to roquefortine C by the cytochrome P450 monooxygenase roqR (PubMed:23776469). In the second pathway, HTD is first converted to the intermediate dehydrohistidyltryptophanyldi-ketopiperazine (DHTD) by roqR which is then prenylated by roqD to form roquefortine C (PubMed:23776469). Roquefortine C can be further transformed to meleagrin via three more reactions including oxydation to glandicolin A by roqM, which is further reduced to glandicoline B by roqO (PubMed:23776469). Finally, glandicoline B is converted to meleagrin by the glandicoline B O-methyltransferase roqN (PubMed:22118684, PubMed:23776469). More studies identified further branching and additional metabolites produced by the roquefortine/meleagrin cluster, including roquefortine F, roquefortine L, roquefortine M, roquefortine N and neoxaline (PubMed:24225953).
  Evidence for the pathway: experimental (PMID:22118684, PMID:23776469, PMID:24225953)
Member: Roquefortine prenyltransferase roqD, gene roqD, UniProt B6HJU1, EC 2.5.1.-
  Function: Roquefortine prenyltransferase; part of the gene cluster that mediates the biosynthesis of the mycotoxins roquefortine C and meleagrin (PubMed:22118684, PubMed:23776469). The first stage is catalyzed by the dipeptide synthase roqA which condenses histidine and tryptophan to produce histidyltryptophanyldiketopiperazine (HTD) (PubMed:22118684, PubMed:23776469). HTD is then converted to roquefortine C through two possible pathways (PubMed:23776469). In the first pathway, prenyltransferase roqD transforms HTD to the intermediate roquefortine D, which is in turn converted to roquefortine C by the cytochrome P450 monooxygenase roqR (PubMed:23776469). In the second pathway, HTD is first converted to the intermediate dehydrohistidyltryptophanyldi-ketopiperazine (DHTD) by roqR which is then prenylated by roqD to form roquefortine C (PubMed:23776469). Roquefortine C can be further transformed to meleagrin via three more reactions including oxydation to glandicolin A by roqM, which is further reduced to glandicoline B by roqO (PubMed:23776469). Finally, glandicoline B is converted to meleagrin by the glandicoline B O-methyltransferase roqN (PubMed:22118684, PubMed:23776469). More studies identified further branching and additional metabolites produced by the roquefortine/meleagrin cluster, including roquefortine F, roquefortine L, roquefortine M, roquefortine N and neoxaline (PubMed:24225953).
  Evidence for the pathway: experimental (PMID:22118684, PMID:23776469, PMID:24225953)
Member: FAD-dependent monooxygenase roqM, gene roqM, UniProt B6HJU4, EC 1.-.-.-
  Cofactors: FAD
  Function: FAD-dependent monooxygenase; part of the gene cluster that mediates the biosynthesis of the mycotoxin meleagrin (PubMed:22118684, PubMed:23776469). The first stage is catalyzed by the dipeptide synthase roqA which condenses histidine and tryptophan to produce histidyltryptophanyldiketopiperazine (HTD) (PubMed:22118684, PubMed:23776469). HTD is then converted to roquefortine C through two possible pathways (PubMed:23776469). In the first pathway, prenyltransferase roqD transforms HTD to the intermediate roquefortine D, which is in turn converted to roquefortine C by the cytochrome P450 monooxygenase roqR (PubMed:23776469). In the second pathway, HTD is first converted to the intermediate dehydrohistidyltryptophanyldi-ketopiperazine (DHTD) by roqR which is then prenylated by roqD to form roquefortine C (PubMed:23776469). Roquefortine C can be further transformed to meleagrin via three more reactions including oxydation to glandicolin A by roqM, which is further reduced to glandicoline B by roqO (PubMed:23776469). Finally, glandicoline B is converted to meleagrin by the glandicoline B O-methyltransferase roqN (PubMed:22118684, PubMed:23776469). More studies identified further branching and additional metabolites produced by the roquefortine/meleagrin cluster, including roquefortine F, roquefortine L, roquefortine M, roquefortine N and neoxaline (PubMed:24225953).
  Evidence for the pathway: experimental (PMID:22118684, PMID:23776469, PMID:24225953)
Member: Glandicoline B O-methyltransferase roqN, gene roqN, UniProt B6HJU2, EC 3.1.1.-
  glandicoline B + S-adenosyl-L-methionine = meleagrin + S-adenosyl-L-homocysteine + H(+) [RHEA:51732] PMID:22118684
  Function: Glandicoline B O-methyltransferase; part of the gene cluster that mediates the biosynthesis of the mycotoxin meleagrin (PubMed:22118684, PubMed:23776469). The first stage is catalyzed by the dipeptide synthase roqA which condenses histidine and tryptophan to produce histidyltryptophanyldiketopiperazine (HTD) (PubMed:22118684, PubMed:23776469). HTD is then converted to roquefortine C through two possible pathways (PubMed:23776469). In the first pathway, prenyltransferase roqD transforms HTD to the intermediate roquefortine D, which is in turn converted to roquefortine C by the cytochrome P450 monooxygenase roqR (PubMed:23776469). In the second pathway, HTD is first converted to the intermediate dehydrohistidyltryptophanyldi-ketopiperazine (DHTD) by roqR which is then prenylated by roqD to form roquefortine C (PubMed:23776469). Roquefortine C can be further transformed to meleagrin via three more reactions including oxydation to glandicolin A by roqM, which is further reduced to glandicoline B by roqO (PubMed:23776469). Finally, glandicoline B is converted to meleagrin by the glandicoline B O-methyltransferase roqN (PubMed:22118684, PubMed:23776469). More studies identified further branching and additional metabolites produced by the roquefortine/meleagrin cluster, including roquefortine F, roquefortine L, roquefortine M, roquefortine N and neoxaline (PubMed:24225953).
  Evidence for the pathway: experimental (PMID:22118684, PMID:23776469, PMID:24225953)
Member: Cytochrome P450 monooxygenase roqO, gene roqO, UniProt B6HJU3, EC 1.-.-.-
  Cofactors: heme
  Location: Membrane; Single-pass membrane protein
  Function: Cytochrome P450 monooxygenase; part of the gene cluster that mediates the biosynthesis of the mycotoxin meleagrin (PubMed:22118684, PubMed:23776469). The first stage is catalyzed by the dipeptide synthase roqA which condenses histidine and tryptophan to produce histidyltryptophanyldiketopiperazine (HTD) (PubMed:22118684, PubMed:23776469). HTD is then converted to roquefortine C through two possible pathways (PubMed:23776469). In the first pathway, prenyltransferase roqD transforms HTD to the intermediate roquefortine D, which is in turn converted to roquefortine C by the cytochrome P450 monooxygenase roqR (PubMed:23776469). In the second pathway, HTD is first converted to the intermediate dehydrohistidyltryptophanyldi-ketopiperazine (DHTD) by roqR which is then prenylated by roqD to form roquefortine C (PubMed:23776469). Roquefortine C can be further transformed to meleagrin via three more reactions including oxydation to glandicolin A by roqM, which is further reduced to glandicoline B by roqO (PubMed:23776469). Finally, glandicoline B is converted to meleagrin by the glandicoline B O-methyltransferase roqN (PubMed:22118684, PubMed:23776469). More studies identified further branching and additional metabolites produced by the roquefortine/meleagrin cluster, including roquefortine F, roquefortine L, roquefortine M, roquefortine N and neoxaline (PubMed:24225953).
  Evidence for the pathway: experimental (PMID:22118684, PMID:23776469, PMID:24225953)
Member: Cytochrome P450 monooxygenase roqR, gene roqR, UniProt B6HJU5, EC 1.-.-.-
  Cofactors: heme
  Function: Cytochrome P450 monooxygenase; part of the gene cluster that mediates the biosynthesis of the mycotoxins roquefortine C and meleagrin (PubMed:22118684, PubMed:23776469). The first stage is catalyzed by the dipeptide synthase roqA which condenses histidine and tryptophan to produce histidyltryptophanyldiketopiperazine (HTD) (PubMed:22118684, PubMed:23776469). HTD is then converted to roquefortine C through two possible pathways (PubMed:23776469). In the first pathway, prenyltransferase roqD transforms HTD to the intermediate roquefortine D, which is in turn converted to roquefortine C by the cytochrome P450 monooxygenase roqR (PubMed:23776469). In the second pathway, HTD is first converted to the intermediate dehydrohistidyltryptophanyldi-ketopiperazine (DHTD) by roqR which is then prenylated by roqD to form roquefortine C (PubMed:23776469). Roquefortine C can be further transformed to meleagrin via three more reactions including oxydation to glandicolin A by roqM, which is further reduced to glandicoline B by roqO (PubMed:23776469). Finally, glandicoline B is converted to meleagrin by the glandicoline B O-methyltransferase roqN (PubMed:22118684, PubMed:23776469). More studies identified further branching and additional metabolites produced by the roquefortine/meleagrin cluster, including roquefortine F, roquefortine L, roquefortine M, roquefortine N and neoxaline (PubMed:24225953).
  Evidence for the pathway: experimental (PMID:22118684, PMID:23776469, PMID:24225953)
